Transcriptomics Reveal the Effects of Breeding Temperature on Growth and Metabolism in the Early Developmental Stage of Platax teira
PMC10525949

Automatic matches of the figure's words to Homo sapiens gene names (unchecked): SHE, APOA1, LPL, PLTP, MMP1, UBC, CPT2, UCP1, ILK
